iNRG857_1313: Methionine Metabolism
Organism: Escherichia coli O83:H1 str. NRG 857C
14 reactions and 13 genes.

1. S-adenosylhomocysteine nucleosidase (AHCYSNS), EC 3.2.2.9
   S-Adenosyl-L-homocysteine + H2O -> Adenine + S-Ribosyl-L-homocysteine  (cytosol)
   Genes: NRG857_00825

2. S-ribosylhomocysteine cleavage enzyme (RHCCE), EC 4.4.1.21
   S-Ribosyl-L-homocysteine -> 4,5-dihydroxy-2,3-pentanedione + L-Homocysteine  (cytosol)
   Genes: NRG857_13160

3. 4,5-dihydroxy-2,3-pentanedione cyclization (spontaneous) (DHPTDCs2)
   4,5-dihydroxy-2,3-pentanedione -> (2R,4S)-2-methyl-2,4-dihydroxydihydrofuran-3-one  (cytosol)
   Genes: none (spontaneous)

4. (2R,4S)-2-methyl-2,3,3,4-tetrahydroxytetrahydrofuran synthesis (spontaneous) (MTHTHFSs)
   H2O + (2R,4S)-2-methyl-2,4-dihydroxydihydrofuran-3-one -> (2R,4S)-2-methyl-2,3,3,4-tetrahydroxytetrahydrofuran  (cytosol)
   Genes: none (spontaneous)

5. 4,5-dihydroxy-2,3-pentanedione cyclization (spontaneous) (DHPTDCs)
   4,5-dihydroxy-2,3-pentanedione -> H2O + 4-hydroxy-5-methyl-3(2H)-furanone  (cytosol)
   Genes: none (spontaneous)

6. Methionine synthase (METS), EC 2.1.1.13
   5-Methyltetrahydrofolate + L-Homocysteine -> H+ + L-Methionine + 5,6,7,8-Tetrahydrofolate  (cytosol)
   Genes: metH [NRG857_20035] or NRG857_19005

7. Methionine adenosyltransferase (METAT), EC 2.5.1.6
   ATP + H2O + L-Methionine -> S-Adenosyl-L-methionine + Phosphate + Diphosphate  (cytosol)
   Genes: NRG857_14450

8. Methionine oxidation (spontaneous) (METOX1s)
   Hydrogen peroxide + L-Methionine -> H2O + L-Methionine Sulfoxide  (cytosol)
   Genes: none (spontaneous)

9. L-methionine-S-oxide reductase (METSOXR1), EC 1.8.4.14, 1.8.4.13
   L-Methionine Sulfoxide + Reduced thioredoxin -> H2O + L-Methionine + Oxidized thioredoxin  (cytosol)
   Genes: (NRG857_21475 and NRG857_12825) or (NRG857_21475 and trxA [NRG857_18775])

10. Methionine oxidation 2 (spontaneous) (METOX2s)
   Hydrogen peroxide + L-Methionine -> H2O + L-methionine-R-sulfoxide  (cytosol)
   Genes: none (spontaneous)

11. L-methionine-R-sulfoxide reductase (METSOXR2), EC 1.8.4.14
   L-methionine-R-sulfoxide + Reduced thioredoxin -> H2O + L-Methionine + Oxidized thioredoxin  (cytosol)
   Genes: (NRG857_08905 and NRG857_12825) or (NRG857_08905 and trxA [NRG857_18775])

12. Homoserine O-succinyltransferase (HSST), EC 2.3.1.46
   L-Homoserine + Succinyl-CoA -> Coenzyme A + O-Succinyl-L-homoserine  (cytosol)
   Genes: NRG857_20005

13. O-succinylhomoserine lyase (L-cysteine) (SHSL1), EC 2.5.1.48
   L-Cysteine + O-Succinyl-L-homoserine -> L-Cystathionine + H+ + Succinate  (cytosol)
   Genes: NRG857_19665

14. Cystathionine b-lyase (CYSTL), EC 4.4.1.8
   L-Cystathionine + H2O -> L-Homocysteine + Ammonium + Pyruvate  (cytosol)
   Genes: NRG857_08125 or NRG857_14915